nitrogen remobilization from senescing leaves

Organism: Arabidopsis thaliana
Source: AraCyc PMN 17

Reactions in order:
1. pyruvate + phosphate + ATP <=> H+ + phosphoenolpyruvate + AMP + pyrophosphate (EC 2.7.9.1; PYRUVATEORTHOPHOSPHATE-DIKINASE-RXN)
   enzyme: pyruvate, orthophosphate dikinase, encoded by AT4G15530; located in cytosol; evidence: PMID 16915520. Note: PPDK Two isoforms of this enzyme are produced using alternative promoters, one cytosolic and one chloroplastic [PMID 16915520].
2. phosphoenolpyruvate + hydrogen carbonate => phosphate + oxaloacetate (EC 4.1.1.31; PEPCARBOX-RXN)
   enzyme: phosphoenolpyruvate carboxylase, encoded by PPC3 (AT3G14940); evidence: PMID 17894783, 20202167. Note: Phosphoenolpyruvate carboxylase (PEPC) is an enzyme often associated with photosynthesis in C4 plants such as Zea mays (see ZmPEPC). However, in C3 plants, such as Arabidopsis thaliana col, this enzyme may also play a role in several processes such as replenishing depleted TCA cycle compounds that have been used for nitrogen assimilation or providing carbon skeletons for nitrogen remobilization during senescence [PMID 17894783, 20202167]. There are two types of PEPCs found in plants. This PPC3 enzyme is one of three "plant-type PEPCs" found in Arabidopsis thaliana col. Overexpression of this enzyme in E.coli increased the PEP carboxylase activity of the extract indicating that this protein does have catalytic activty [PMID 17894783]. Interestingly, PPC3 and the other plant-type PEPCs may interact with with bacterial-type PEPCs to form complexes that allow PEPC activity to persist under conditions that would normally inhibit plant-type PEPC activity [PMID 20202167]. Arabidopsis has one bacterial-type PEPC, PPC4. When expressed alone in E.coli this protein had no PEPC activity [PMID 17894783]. However, when the RcPPC4 ortholog from Ricinus communis (castor bean) was incubated with PPC3 from Arabidopsis, an active heterooligomeric complex with novel PEPC enzymatic properties was generated [PMID 20202167]. This supports the previous finding of this type of heterooligomeric complex in vivo in castor bean [PMID 17894783]. Further work will be required to determine if a similar complex is formed in Arabidopsis, and, if so, what its enzymatic properties and biological significance are.
   enzyme: phosphoenolpyruvate carboxylase, encoded by PPC1 (AT1G53310), AT2G42600, AT1G68750, AT3G42628
3. acetyl-CoA + H2O + oxaloacetate => citrate + coenzyme A + H+ (EC 2.3.3.3, 2.3.3.16, 2.3.3.1; CITSYN-RXN)
   enzyme: citrate (Re)-synthase, encoded by AT3G60100, AT2G11270
   enzyme: citrate synthase, encoded by AT3G58750; located in peroxisome
   enzyme: citrate synthase, encoded by AT2G42790; located in peroxisome; evidence: PMID 15923350. Note: Based on its peroxisomal localization and the phenotype of mutant plants, this protein is believed to function in fatty acid oxidation and not in the TCA cycle or glyoxylate metabolism [PMID 15923350].
   enzyme: Citrate synthase 1, peroxisomal, encoded by AT3G58740; evidence: PMID 15923350. Note: This protein is believed to reside in the peroxisome where it may participate in fatty acid oxidation rather than the TCA cycle or glyoxylate metabolism [PMID 15923350].
   enzyme: citrate synthase, encoded by AT2G44350; located in mitochondrion; evidence: PMID 2491664, 10427772, 15157177, 18210371. Note: The mitochondrial isoform of citrate synthase is an important enzyme in the TCA cycle. It can also play a role in producing citrate for extrusion from the roots where it can help to improve phosphate uptake [PMID 2491664, 10427772]. Following the original cloning of the cDNA for this gene [PMID 2491664], it was overexpressed in cultured Daucus carota (carrot) cells. Increased citrate synthase activity was observed in cells expressing the citrate synthase gene compared to wild-type cells and cells transformed with a vector control [PMID 10427772]. In these experiments, the specific activity of the Arabidopsis enzyme could not be measured separately from the endogenous carrot mitochondrial citrate synthase. But, in a cell culture expressing a high level of the Arabidopsis cDNA, the citrate synthase activity was 0.24 μmol (mg protein)-1 min^-1 compared to 0.12 μmol (mg protein)-1 min^-1 in the wild type cells [PMID 10427772]. Proteomic experiments in Arabidopsis have demonstrated that this enzyme localizes in the mitochondria as would be expected for a TCA cycle participant [PMID 10427772, 11743115, 14671022]. However there is some evidence that it is associated with the cell wall fraction [PMID 15157177] and could possibly be secreted [PMID 18210371]. This might have interesting implications for rhizosphere organic acid excretion and phosphate uptake.
4. citrate <=> cis-aconitate + H2O (EC 4.2.1.3; ACONITATEDEHYDR-RXN)
   enzyme: aconitase, encoded by ACO1 (AT4G35830); evidence: PMID 17013749. Note: ACO1 is an aconitase that can catalyze the conversion of citrate to D-threo-isocitrate through a cis-aconitate intermediate, based on the phenotype of reduced aconitase activity in an aco1 mutant [PMID 17013749]. ACO1 may participate in the TCA cycle and other primary metabolic pathways and it is believed to accumulate in the mitochondria and the cytosol [PMID 17013749]. Interestingly, ACO1 can specifically bind to the 5' UTR of CSD2, which encodes a superoxide dismutase, in vitro and can affect the levels of CSD2 transcript accumulation in vivo. Either through this mechanism or other undiscovered mechanisms, ACO1 appears to play a role in the response to oxidative stress in Arabidopsis thaliana [PMID 17013749].
   enzyme: aconitase, encoded by ACO3 (AT2G05710); evidence: PMID 17013749. Note: ACO3 is an aconitase that can catalyze the conversion of citrate to D-threo-isocitrate through a cis-aconitate intermediate, based on the phenotype of reduced aconitase activity in an aco3 mutant [PMID 17013749]. ACO3 may participate in the TCA cycle and other primary metabolic pathways and it is believed to accumulate in the mitochondria and the cytosol [PMID 17013749]. aco3 mutants have an elevated level of transcripts for CSD2, which encodes a superoxide dismutase, and show enhanced tolerance to oxidative stress. Interestingly, one member of the aconitase family, ACO1, was shown to specifically bind to the 5' UTR of CSD2 in vitro [PMID 17013749].
   enzyme: aconitase, encoded by ACO2 (AT4G26970); evidence: PMID 17013749. Note: ACO2 is an aconitase that can catalyze the conversion of citrate to D-threo-isocitrate through a cis-aconitate intermediate, based on the phenotype of reduced aconitase activity in an aco2 mutant [PMID 17013749]. ACO2 may participate in the TCA cycle and other primary metabolic pathways and it is believed to accumulate in the mitochondria and the cytosol [PMID 17013749]. aco2 mutants have an elevated level of transcripts for CSD2, which encodes a superoxide dismutase, and show enhanced tolerance to oxidative stress. Interestingly, one member of the aconitase family, ACO1, was shown to specifically bind to the 5' UTR of CSD2 in vitro [PMID 17013749].
5. cis-aconitate + H2O <=> D-threo-isocitrate (EC 4.2.1.3; ACONITATEHYDR-RXN)
   enzyme: aconitase, encoded by ACO1 (AT4G35830); evidence: PMID 17013749. Note: ACO1 is an aconitase that can catalyze the conversion of citrate to D-threo-isocitrate through a cis-aconitate intermediate, based on the phenotype of reduced aconitase activity in an aco1 mutant [PMID 17013749]. ACO1 may participate in the TCA cycle and other primary metabolic pathways and it is believed to accumulate in the mitochondria and the cytosol [PMID 17013749]. Interestingly, ACO1 can specifically bind to the 5' UTR of CSD2, which encodes a superoxide dismutase, in vitro and can affect the levels of CSD2 transcript accumulation in vivo. Either through this mechanism or other undiscovered mechanisms, ACO1 appears to play a role in the response to oxidative stress in Arabidopsis thaliana [PMID 17013749].
   enzyme: aconitase, encoded by ACO3 (AT2G05710); evidence: PMID 17013749. Note: ACO3 is an aconitase that can catalyze the conversion of citrate to D-threo-isocitrate through a cis-aconitate intermediate, based on the phenotype of reduced aconitase activity in an aco3 mutant [PMID 17013749]. ACO3 may participate in the TCA cycle and other primary metabolic pathways and it is believed to accumulate in the mitochondria and the cytosol [PMID 17013749]. aco3 mutants have an elevated level of transcripts for CSD2, which encodes a superoxide dismutase, and show enhanced tolerance to oxidative stress. Interestingly, one member of the aconitase family, ACO1, was shown to specifically bind to the 5' UTR of CSD2 in vitro [PMID 17013749].
   enzyme: aconitase, encoded by ACO2 (AT4G26970); evidence: PMID 17013749. Note: ACO2 is an aconitase that can catalyze the conversion of citrate to D-threo-isocitrate through a cis-aconitate intermediate, based on the phenotype of reduced aconitase activity in an aco2 mutant [PMID 17013749]. ACO2 may participate in the TCA cycle and other primary metabolic pathways and it is believed to accumulate in the mitochondria and the cytosol [PMID 17013749]. aco2 mutants have an elevated level of transcripts for CSD2, which encodes a superoxide dismutase, and show enhanced tolerance to oxidative stress. Interestingly, one member of the aconitase family, ACO1, was shown to specifically bind to the 5' UTR of CSD2 in vitro [PMID 17013749].
6. D-threo-isocitrate + NADP+ <=> 2-oxoglutarate + CO2 + NADPH (EC 1.1.1.42; ISOCITDEH-RXN)
   enzyme: isocitrate dehydrogenase (NADP(+)), encoded by AT1G54340, AT5G14590
   enzyme: NADP+-dependent isocitrate dehydrogenase, encoded by cICDH (AT1G65930); evidence: PMID 20199623. Note: The cICDH protein acts as an NADP+-dependent isocitrate dehydrogenase. It is believed to act in the cytosol [PMID 20199623]. Unlike the mitochondrial NAD+-dependent isocitrate dehydrogenases (see EC 1.1.1.41 ), this enzyme is not expected to participate in the Krebs / TCA cycle directly, however, the observation of reduced levels of succinate, fumarate, and malate in icdh mutant plants suggests that it is involved in the metabolic flux toward the TCA cycle. However, it might play a more important role in maintaining redox homeostasis and contributing to pathogen defense responses [PMID 20199623].
7. NAD+ + D-threo-isocitrate => 2-oxoglutarate + NADH + CO2 (EC 1.1.1.286, 1.1.1.41; ISOCITRATE-DEHYDROGENASE-NAD+-RXN)
   enzyme: NAD+-dependent isocitrate dehydrogenase, encoded by IDH-II (AT2G17130); located in mitochondrion. Note: The IDH-II gene is predicted to encode a regulatory subunit of the mitochondrially-localized NAD+-dependent isocitrate dehydrogenase [PMID 17468208, 14671022]. idhii mutants have reduced levels of NAD+-dependent isocitrate dehydrogenase activity [PMID 17468208]. In addition, IDH-II can functionally complement a yeast idh1 idh 2 NAD+-dependent isocitrate dehydrogenase mutant when co-expressed with an IDH catalytic subunit (IDH-V or IDH-VI) [PMID 16527867].
   enzyme: NAD+-dependent isocitrate dehydrogenase regulatory subunit, encoded by IDH-I (AT4G35260); located in mitochondrion; evidence: PMID 17468208. Note: The IDH-I gene is predicted to encode a regulatory subunit of the mitochondrially-localized NAD+-dependent isocitrate lyase [PMID 17468208, 14671022]. idhi mutants have reduced levels of NAD+-dependent isocitrate lyase activity [PMID 17468208].
   enzyme: NAD+-dependent isocitrate dehydrogenase regulatory subunit, encoded by IDH-III (AT4G35650); located in mitochondrion; evidence: PMID 16527867. Note: The IDH-III gene encodes a regulatory subunit of the mitochondrially-localized NAD+-dependent isocitrate lyase based on its ability to functionally complement a mutation in the IDH1 gene from S.cerevisiae [PMID 16527867, 14671022]. Although IDH-III, IDH-I, and IDH-II are all believed to act as regulatory subunits of the NAD+-dependent isocitrate lyase, IDH-III appears to have the most restricted expression pattern and is found primarily in the pollen [PMID 16527867].
   enzyme: NAD+-dependent isocitrate dehydrogenase regulatory subunit, encoded by IDH-II (AT2G17130); located in mitochondrion. Note: The IDH-II gene is predicted to encode a regulatory subunit of the mitochondrially-localized NAD+-dependent isocitrate dehydrogenase [PMID 17468208, 14671022]. idhii mutants have reduced levels of NAD+-dependent isocitrate dehydrogenase activity [PMID 17468208]. In addition, IDH-II can functionally complement a yeast idh1 idh 2 NAD+-dependent isocitrate dehydrogenase mutant when co-expressed with an IDH catalytic subunit (IDH-V or IDH-VI) [PMID 16527867].
   enzyme: NAD+-dependent isocitrate dehydrogenase catalytic subunit, encoded by IDH-V (AT5G03290); located in mitochondrion. Note: The IDH-V gene is predicted to encode a catalytic subunit of the mitochondrially-localized NAD+-dependent isocitrate dehydrogenase [PMID 17468208, 14671022]. idhv mutants have reduced levels of NAD+-dependent isocitrate dehydrogenase activity [PMID 17468208]. In addition, IDH-V can functionally complement a yeast idh1 idh 2 NAD+-dependent isocitrate dehydrogenase mutant when co-expressed with an IDH regulatory subunit (IDH-I, IDH-II, or IDH-III) [PMID 16527867].
   enzyme: NAD+-dependent isocitrate dehydrogenase catalytic subunit, encoded by IDH-VI (AT3G09810); located in mitochondrion; evidence: PMID 16527867. Note: The IDH-VI gene is predicted to encode a catalytic subunit of the mitochondrially-localized NAD+-dependent isocitrate lyase [PMID 17468208, 14671022, 16527867]. Its ability to functionally complement an idh1 idh2 double mutant from S.cerevisiae when co-expressed with any of the regulatory subunits (IDH-I, IDH-II, or IDH-III) supports this enzymatic function for IDH-VI [PMID 16527867].
   enzyme: isocitrate--homoisocitrate dehydrogenase, encoded by AT1G32480
   follows step 5
8. 2-oxoglutarate + L-glutamine + 2 reduced ferredoxin [iron-sulfur] cluster + 2 H+ => 2 L-glutamate + 2 oxidized ferredoxin [iron-sulfur] cluster (EC 1.4.7.1; GLUTAMATE-SYNTHASE-FERREDOXIN-RXN)
   enzyme: glutamate synthase (ferredoxin-dependent), encoded by AT5G04140; evidence: PMID 9596633. Note: There are two genes in Arabidopsis encoding ferredoxin-dependent glutamate synthase. GLU1 is primarily expressed in the leaves and its expression is induced by light and sucrose, whereas GLU2 is preferentially expressed in roots. Both GLU1 and GLU2 have a chloroplast targetting signal. GLU1 plays a major role in assimilating the large amount of ammonia released from photorespiration and is also involved in primary nitrogen assimilation in leaves. GLU2 may be involved in primary nitrogen assimilation in roots. The GLU1 mutant which has drastically reduced leaf Fd-GOGAT activities is not viable under photorespiration conditions. The GLU1 mutant does not respond to exogenously supplied inorganic nitrogen under normal conditions[PMID 9596633].
   enzyme: Ferredoxin-dependent glutamate synthase 2, chloroplastic, encoded by AT2G41220; evidence: PMID 9596633. Note: There are two genes in Arabidopsis encoding ferredoxin-dependent glutamate synthase. GLU1 is primarily expressed in the leaves and its expression is induced by light and sucrose, whereas GLU2 is preferentially expressed in roots. Both GLU1 and GLU2 have a chloroplast targetting signal. GLU1 plays a major role in assimilating the large amount of ammonia released from photorespiration and is also involved in primary nitrogen assimilation in leaves. GLU2 may be involved in primary nitrogen assimilation in roots.
   follows step 6

Genes (35): PPDK, PPC3, PPC1, PPC2, PPC4, AT3G42628, CSY5, CSY2, AT2G11270, CSY3, CSY1, ATCS, ACO1, ACO3, ACO2, ICDH, AT5G14590, cICDH, IDH2, IDH1, IDH-III, IDH-V, IDH-VI, IDH-IV, GLU1, GLU2, GLN1;5, GS2, GLN1;4, GLN1.3, GSR2, GSR 1, NodGS, AT5G54950, FdC1

Identifier: PWY-6549
Pathway class: Transport
Linked pathways: pyruvate -> L-alanine degradation III
References: PMID 20202167, 16527867

Summary:
Supporting evidence for this pathway in Arabidopsis thaliana col: Enzyme(s) that catalyzes one or more of the key reactions in this pathway were predicted in Arabidopsis thaliana col. Summary from MetaCyc: General Background In plants, the protein levels in seeds influence seed survival in natural settings and help determine the seeds' nutritional value and processing properties when they are grown for human and animal consumption. A large fraction of this protein content may be derived from the remobilization of nitrogen from proteins in senescing leaves [PMID 11244107, 16690166, 17244043]. This nitrogen can be transported in the form of amino acids, prinicipally glutamine, through the phloem. Improving the efficiency of this process could lead to the production of seed-based crops with higher protein levels [PMID 20202167]. One of the enzymes in this pathway, pyruvate, orthodiphosphate dikinase (PPDK), plays a prominent role in photosynthesis in C4 plants such as Zea mays (maize), yet it is also expressed in C3 plants, such as Arabidopsis thaliana. This pathway may help to explain the physiological function of PPDK in C3 plants [PMID 20202167]. Interestingly, in all plant species studied to date, both a cytosolic and a chloroplastic isoform of the PPDK enzyme are generated from alternative promoters upstream of the same chromosomal locus. Over-expression of the cytosolic form of this enzyme in Arabidopsis during senescence can lead to an increase in seed weight and seed nitrogen content indicating that this form of the enzyme may be important for nitrogen remobilization [PMID 20202167]. About This Pathway Portions of this pathway likely occurs in several subcellular compartments, notably, the cytosol, mitochondria, and chloroplast. The pyruvate that initally feeds into this pathway may be derived from the deamination of some amino acids, such as threonine, glycine, serine, alanine, and cysteine. Starting with pyruvate, after the sequential activities of cytosolic PPDK and PEP carboxylase, the oxaloacetate (OAA) produced can flow into the TCA cycle in the mitochondria where it can be converted to citrate. The citrate may be metabolized in the mitochondria or the cytosol by aconitase. The subsequent transformation of isocitrate into 2-oxoglutarate can be catalyzed by NAD+-dependent isocitrate dehydrogenase in the mitochondria [PMID 16527867] or by NADP+-dependent isocitrate dehydrogenase in the cytosol [PMID 20199623, 20202167]. In the chloroplast, this 2-oxoglutarate carbon skeleton can then be transformed into a nitrogen-transporting amino acid by the activities of glutamate synthase and glutamine synthase. The resulting L-glutamine can then be exported to seeds through the phloem [PMID 20202167].
